# pogo transposable element with ZNF domain
KEGG ortholog K22594
Symbol: POGZ

Diseases:
* Intellectual developmental disorder with autism and speech delay (H02371)

Functional classification:
* KEGG Orthology (KO) > Brite Hierarchies > Protein families: genetic information processing > Chromosome and associated proteins
* Chromosome and associated proteins > Eukaryotic type > Heterochromatin formation proteins > Other heterochromatin formation proteins

Genes in model organisms:
* Homo sapiens (human): POGZ
* Mus musculus (house mouse): Pogz
* Rattus norvegicus (rat): Pogz
* Danio rerio (zebrafish): pogza

References:
* Nozawa RS et al. Human POGZ modulates dissociation of HP1alpha from mitotic chromosome arms through Aurora B activation. Nat Cell Biol 12:719-27 (2010) doi:10.1038/ncb2075
